Pathway figure: Targeted Sequencing Identifies the Genetic Variants Associated with High-altitude Polycythemia in the Tibetan Population
Paper: Targeted Sequencing Identifies the Genetic Variants Associated with High-altitude Polycythemia in the Tibetan Population. Zhiying Zhang, et al. Indian J Hematol Blood Transfus. 2022 Jul;38(3):556-565. PMC9209555, F3
Possible Homo sapiens genes, matched automatically to the figure's text: EPO, JAK2, EPOR, RELN, PTK2, TCL1A

Caption: Schematic diagrams of the JAK-STAT pathway, HIF-1 pathway, and PI3K-AKT pathway. The HIF-1 signaling pathway is activated, and EPO secretion increases under hypoxic conditions. EPO then binds to the EPO receptor (EPOR). The JAK-STAT signaling pathway can also be activated and plays an anti-apoptotic role. The PI3K-Akt signaling pathway could promote the expression of the anti-apoptotic gene Bcl-xL and affect cell proliferation and differentiation. TCL1A activates the AKT pathway, which plays a role in cell survival by affecting the transcriptional activity of nuclear factor-kB (NFkB)
